Pathway: ethanolamine degradation
Organism: Photorhabdus laumondii subsp. laumondii (strain DSM 15139 / CIP 105565 / TT01) (Photorhabdus luminescens subsp. laumondii)

Class: Amine and polyamine degradation

Member: Ethanolamine ammonia-lyase small subunit, gene eutC (plu2971), UniProt Q7N2V3, EC 4.3.1.7
  ethanolamine = acetaldehyde + NH4(+) [RHEA:15313]
  Cofactors: adenosylcob(III)alamin
  Location: Bacterial microcompartment
  Function: Catalyzes the deamination of various vicinal amino-alcohols to oxo compounds. Allows this organism to utilize ethanolamine as the sole source of nitrogen and carbon in the presence of external vitamin B12.
  Evidence for the pathway: by sequence model
